LDLRAD1 (Homo sapiens): relations recorded in Comparative Toxicogenomics Database
Pathway Commons computed the links between genes from records about chemicals. Many just mean that two genes share a chemical or a treatment in the cited papers.

LDLRAD1 is affected by Arsenic Trioxide [PMID 25258189]; BKM120 [PMID 36139627]; CGP 52608 [PMID 28238834]; N(alpha)-methyl-L-tryptophan [PMID 31054353]; benzo[a]pyrene [PMID 27901495]; birabresib [PMID 35486664]; paracetamol [PMID 22230336, 33387578]; silicon dioxide [PMID 25895662]; sodium arsenite [PMID 29301061]; sotorasib [PMID 36139627]; trametinib [PMID 36139627]; urethane [PMID 28818685].
LDLRAD1 is in a complex with RORA.